Possible Homo sapiens genes, matched automatically to the figure's text: AGO2, MYD88, IL13

Caption: Schematic diagram summarizing our findings that lncRNA MEG3-205 serves as a ceRNA of let-7a to modulate the expression of MyD88 and thereby activate the NF-κB signaling pathway, which accelerates renal inflammation and fibrosis in DN. ceRNA, competing endogenous RNA.
Paper: Long Noncoding RNA MEG3-205/Let-7a/MyD88 Axis Promotes Renal Inflammation and Fibrosis in Diabetic Nephropathy. Qimei Luo, et al. Kidney Dis (Basel). 2022 May;8(3):231-245. PMC9149409, F7
Pathway figure: Long Noncoding RNA MEG3-205/Let-7a/MyD88 Axis Promotes Renal Inflammation and Fibrosis in Diabetic Nephropathy
